AglR regulon
Rhizobium etli CFN 42, RegPrecise 3

Biological process: Alpha-glucosides utilization
Effector: Alpha-glucoside; Maltose; Trehalose; Sucrose
Regulator family: LacI
Regulator locus tag: RHE_CH00695
Regulog: AglR - Rhizobiales
Regulator type: Transcription factor
Regulation mode: repressor
Size: 6 genes in 2 operons
Method: comparative genomics reconstruction; positions are relative to the first gene's start codon

Regulated operons:
Operon aglE-aglF-aglG-aglA-aglK
  Sites: CGCTCAAAGCGCTTTTAATT at -236 (score 5.7); GTGTCAAAGCGCTTTGAAAT at -73 (score 6.4)
  aglE (RHE_CH00696): Alpha-glucoside ABC transporter periplasmic sugar-binding protein
  aglF (RHE_CH00697): Alpha-glucoside ABC transporter permease protein
  aglG (RHE_CH00698): Alpha-glucoside ABC transporter permease protein
  aglA (RHE_CH00699): Alpha-glucosidase AglA
  aglK (RHE_CH00700): Alpha-glucoside transport ATP-binding protein AglK
Operon aglR
  Sites: ATTTCAAAGCGCTTTGACAC at -244 (score 6.4); AATTAAAAGCGCTTTGAGCG at -81 (score 5.7)
  aglR (RHE_CH00695): Transcriptional regulator of alpha-glucoside utilization, LacI family
